Candidate Homo sapiens genes, from OCR of the figure and alias matching: IL16, NGF, LRP1, TRADD, TRAF1, FADD, TRAF2
Candidate Mus musculus genes, from OCR of the figure and alias matching: Il16, Ngf, Lrp1, Tradd, Traf1, Fadd, Traf2

Caption: LRP-1 modulates neurodegeneration and neuroregeneration. The inflammatory mediator TNFα can bind to TNFR and activates TRADD–FADD interaction to induce a cascade of proteases (caspase 8 and 10) that lead to apoptosis. TNFR can also activate TRAF1–2 complex to activate NFκB that will increase the expression of TNFα and IL-1β, creating a proinflammatory loop. The inflammatory mediator IL-1β can bind to IL-1R. Activation of TNFR and IL-1B can activate JNK/p38 MAPK pathways, resulting in apoptosis. LRP-1 can indirectly reduce apoptosis by attenuating inflammation. LRP-1 can also arrest JNK in the cytoplasm and inhibit the expression of proapoptotic genes. Coupling of LRP-1 and Trk and transactivation through SDK activates the ERK (1/2)-Akt signaling pathway. This results in cell survival, neurite growth, and axonal regeneration. Images from https://smart.servier.com/, under the Creative Common Attribution 3.0 Unported Licence. ECM, extracellular matrix; ERK1/2, extracellular signal–regulated kinases 1/2; FADD, Fas-associated death domain; ICM, intracellular matrix; IL-1β, interleukin 1β; IL-1R, interleukin-1 receptor; IL-6, interleukin-6; JNK, c-Jun N-terminal kinase; LDL, low-density lipoprotein; LRP-1, LDL receptor–related protein 1; NGF, neurotrophic growth factor; NFκB, nuclear factor kappa-light-chain-enhancer of activated B cells; SFK, Src family kinase; TNFα, tumor necrosis factor α; TNFR, TNF-α receptor; TRADD, TNFR-associated domain protein; TRAF1/2, TNF receptor–associated factor 1/2; Trk, tyrosine kinase.
Paper: From the low-density lipoprotein receptor–related protein 1 to neuropathic pain: a potentially novel target. Patricia García-Fernández, et al. Pain Rep. 2021;6(1):e898. PMC8108589, F3
Pathway figure: LRP-1 modulates neurodegeneration and neuroregeneration
